Pathway figure: This figure illustrates some of the mechanisms by which CD40L can influence on different cell functions and the processes by which these altered cells can impact on host immunity in neoplastic diseases
Paper: Multifunctional CD40L: pro- and anti-neoplastic activity. Aleksandra Korniluk, et al. Tumour Biol. 2014 Oct;35(10):9447-9457. PMC4213374, F1
Automatic matches of the figure's words to Homo sapiens gene names (unchecked): TF, IL2, CD80, CD28

Caption: This figure illustrates some of the mechanisms by which CD40L can influence on different cell functions and the processes by which these altered cells can impact on host immunity in neoplastic diseases. CD40L is present as a membrane-bound form (mCD40L), present first of all on T lymphocytes (CD4+, CD8+, iNKTc, and NKc), and as a soluble form (sCD40L) derived primarily from active platelets. Interaction of the ligand with the receptor (CD40) may not only potentiate the anti-tumor immunity but also promote the development of cancer. The binding of CD40L with a receptor on dendritic cells (DC) leads to the expression of co-stimulatory molecules necessary for the correct antigen presentation and protects DC against apoptosis induced by factors derived from tumor cells (TC). Moreover, CD40L/CD40 interaction enhances the proliferation and maturation of lymphocytes B (B cells) and the production of antibodies against the tumor. mCD40L present on various cells induces apoptosis of tumor cells via the TRAF-JNK/AP-1-caspase-9/caspase-3 pathway. On the other hand, the activation of endothelial cells (EC) may result in enhance TF pro-coagulant activity and high expression of VEGF, main mediator of tumor angiogenesis
